Pathway figure: Metabolic pathway changes in hippocampus of DSS-induced colitis mice
Paper: The gut microbiome and metabolomic alterations underlying colitis-induced encephalopathy in mice: mechanistic insight. Aimin Cai, et al. Behav Brain Funct. 2025;21(NA). PMC12160427, F7

Caption: Metabolic pathway changes in hippocampus of DSS-induced colitis mice. The red shadings represent the significantly changed level of metabolite in DSS mice relative to control mice. *p < 0.05 **p < 0.01 and ***p < 0.001 vs. control group
